# 2-alkenal reductase (NADP+)
KEGG ortholog K19825
Symbol: DBR
EC: 1.3.1.102

Functional classification
  KEGG Orthology (KO) > Not Included in Pathway or Brite > Unclassified: metabolism > Enzymes with EC numbers
  Enzymes > 1. Oxidoreductases > 1.3  Acting on the CH-CH group of donors > 1.3.1  With NAD+ or NADP+ as acceptor > 1.3.1.102  2-alkenal reductase (NADP+)

Genes in model organisms
  Oryza sativa japonica (Japanese rice): 4336283

Cross-references
  GO: 0035798

References
  Hirata T et al. A 38 kDa allylic alcohol dehydrogenase from the cultured cells of Nicotiana tabacum. Phytochemistry 55:297-303 (2000) doi:10.1016/S0031-9422(00)00326-5
  Matsushima A et al. An enone reductase from Nicotiana tabacum: cDNA cloning, expression in Escherichia coli, and reduction of enones with the recombinant proteins. Bioorg Chem 36:23-8 (2008) doi:10.1016/j.bioorg.2007.08.005
